BKM120
Type: chemical
Organism: Homo sapiens
Identifier: CHEBI:71954

Targets:
- BKM120 (chemical) down-regulates PI3K (complex) by chemical inhibition. Other
- BKM120 (chemical) down-regulates PIK3CA by chemical inhibition. Other
- BKM120 (chemical) down-regulates PIK3CB by chemical inhibition. Other
- BKM120 (chemical) down-regulates PIK3CD by chemical inhibition. Other
- BKM120 (chemical) down-regulates PIK3CG by chemical inhibition. Other